Automatic matches of the figure's words to Homo sapiens gene names (unchecked): TPSG1, PDP1

Caption: Tocopherol biosynthetic pathway and locations of mutations in Synechocystis sp. strain PCC 6803. GGDP, Geranylgeranyl-diphosphate; PDP, phytyl-diphosphate; GGDR, GGDP reductase; MT, MPBQ methyltransferase; γ-TMT, γ-tocopherol methyltransferase; slr1736::aphII and slr1737::aphII, disrupted mutants of HPT and TC, respectively. Bold arrows show the primary biosynthetic route in vivo; α-tocopherol is the major tocopherol in Synechocystis sp. strain PCC 6803.
Paper: Tocopherols Protect Synechocystis sp. Strain PCC 6803 from Lipid Peroxidation. Hiroshi Maeda, et al. Plant Physiol. 2005 Jul;138(3):1422-1435. PMC1176414, Figure 1
Pathway figure: Tocopherol biosynthetic pathway and locations of mutations in Synechocystis sp
